A KEGG ortholog group

Reactions catalysed
Protein N(pi)-phospho-L-histidine + Chitobiose <=> Protein histidine + N,N'-Diacetylchitobiose 6'-phosphate (R11170)
Protein N(pi)-phospho-L-histidine + Cellobiose <=> Protein histidine + 6-Phospho-beta-D-glucosyl-(1,4)-D-glucose (R11172)

Pathways
Starch and sucrose metabolism (map00500)
Phosphotransferase system (PTS) (map02060)

Functional classification
KEGG Orthology (KO) > Brite Hierarchies > Protein families: signaling and cellular processes > Transporters
Transporters > Phosphotransferase system (PTS) > Enzyme II > Cellobiose-specific II component

This ortholog is cellobiose PTS system EIIC component.
KEGG ortholog K02761
Symbol: celB, chbC

Genes in model organisms
Escherichia coli K-12 MG1655: chbC
Bacillus subtilis subsp. subtilis 168: gmuC, ywbA, licC

Cross-references
COG: COG1455
GO: 0008982 0090566
TC: 4.A.3.2

References
Keyhani NO et al. The transport/phosphorylation of N,N'-diacetylchitobiose in Escherichia coli. Characterization of phospho-IIB(Chb) and of a potential transition state analogue in the phosphotransfer reaction between the proteins IIA(Chb) AND IIB(Chb). J Biol Chem 275:33102-9 (2000) doi:10.1074/jbc.M001045200
